Rnf40 (ring finger protein 40)
Mus musculus, UbiBrowser, known E3 ligase substrates

E3 family: RING

Substrates (1):
- H2bc1 (H2B clustered histone 1): E3 Ubiquitin Ligases RNF20 and RNF40 Are Required for Double-Stranded Break (DSB) Repair: Evidence for Monoubiquitination of Histone H2B Lysine 120 as a Novel Axis of DSB Signaling and Repair. Taken together, these data lead us to hypothesize that RNF20- and RNF40-mediated H2B ubiquitination in response to DSBs may represent an independent yet uncharacterized pathway for DSB signaling.; PMID 30692271
